Pathway figure: The Aldo-Keto Reductase Superfamily and its Role in Drug Metabolism and Detoxification
Paper: The Aldo-Keto Reductase Superfamily and its Role in Drug Metabolism and Detoxification. Oleg A. Barski, et al. Drug Metab Rev. ;40(4):553-624. PMC2663408, F15
Possible Homo sapiens genes, matched automatically to the figure's text: AKR1C1, AKR1C2, AKR1C4, CYP2A13

Caption: NNK can be oxygenated by cytochromes P450 or reduced by several enzymes of the AKR and HSD families to form nitrosamine alcohol (NNAL). Reduction represents detoxification pathway as NNAL is glucuronydated by uridine diphosphate glucuronosyl transferases (UDPGT) and is subsequently excreted.
